Organism: Escherichia coli K-12 MG1655
Source: RegulonDB 14.5
Location: 3380743-3383267, forward strand
Promoter sequences: the transcription start is the capital letter

Genes in order:
1. degQ (b3234): periplasmic serine endoprotease
2. degS (b3235): serine endoprotease

Transcription units:
- degQ, degS, from promoter degQp1, start -89 from degQ, sequence tttttcgggcgcagccattgcgccctcctcttctctccctccccgactatcatttaatctGgtgtctcattgttagccgtc. Weak evidence, PMID 17426813.
- degQ, from promoter degQp (sigma70), start -45 from degQ, sequence gactatcatttaatctggtgtctcattgttagccgtctgaaaattcaataacatcaaactGttttgaatctcttttcttat; ends at a mapped terminator. Strong evidence, PMID 8576051.
- degS, from promoter degSp (sigma70), start -27 from degS, sequence tcgtaaaccgggcatcaggcttacgtgtgatgtccggttaactcgtggtatgctgctgccGttcccttttttaatgacgcc; ends at a mapped terminator. Strong evidence, PMID 8576051.

Operon: degQS
